MNXR174922: oligopeptide-transporting ATPase

Reaction: H(+) [side 1] + ADP [side 1] + Aeruginopeptin 917S-C [side 1] + phosphate [side 1] = ATP [side 1] + Aeruginopeptin 917S-C [side 2] + H2O [side 1]
Mass and charge balanced. Transport between compartments.
Compounds:
- H(+) (MNXM1; mnx:PROTON), H, charge 1, SMILES [H+]
- ADP (MNXM40333; chebi:456216), C10H12N5O10P2, charge -3, SMILES NC1=NC=NC2=C1N=CN2[C@@H]1O[C@H](COP(=O)([O-])OP(=O)([O-])[O-])[C@@H](O)[C@H]1O
- Aeruginopeptin 917S-C (MNXM735514; chebi:80078), C51H74N8O14, charge 0, SMILES CC[C@H](C)[C@@H]1NC(=O)[C@H](CC2=CC=C(O)C=C2)N(C)C(=O)[C@H](CC(C)C)N2C(=O)[C@H](CC[C@H]2O)NC(=O)[C@H](CC(C)C)NC(=O)[C@@H](NC(=O)[C@H](CCC(N)=O)NC(=O)[C@H](O)CC2=CC=C(O)C=C2)[C@@H](C)OC1=O
- phosphate (MNXM9; chebi:43474), HO4P, charge -2, SMILES [H]OP(=O)([O-])[O-]
- ATP (MNXM3; chebi:30616), C10H12N5O13P3, charge -4, SMILES NC1=NC=NC2=C1N=CN2[C@@H]1O[C@H](COP(=O)([O-])OP(=O)([O-])OP(=O)([O-])[O-])[C@@H](O)[C@H]1O
- H2O (WATER; mnx:WATER), H2O, charge 0, SMILES [H]O[H]
EC numbers: 3.6.3.23 (Transferred entry: 7.4.2.6)

The same reaction in each source database:
- ModelSEED rxn18609 (oligopeptide-transporting ATPase; 3.6.3.23-RXN.ce.metaexp.CPD-10386_CPD-10386; ATP phosphohydrolase (oligopeptide-importing); oligopeptide permease): H2O [inside] + ATP [inside] + Aeruginopeptin 917S-C [outside] = ADP [inside] + Phosphate [inside] + H+ [inside] + Aeruginopeptin 917S-C [inside]
